Equation: nogalaviketone = methyl nogalonate
Left side:
- nogalaviketone [nogalaviketone(1−)]: CHEBI:84342; formula C21H15O8, charge -1; SMILES COC(=O)[C@@H]1c2cc3c(c([O-])c2C(=O)C[C@]1(C)O)C(=O)c1c(O)cccc1C3=O
Right side:
- methyl nogalonate [methyl nogalonate(1−)]: CHEBI:84345; formula C21H15O8, charge -1; SMILES COC(=O)Cc1cc2c(c(O)c1C(=O)CC(C)=O)C(=O)c1c([O-])cccc1C2=O
Reaction SMILES (left to right): COC(=O)[C@@H]1C2=CC3=C(C(=O)C4=C(C=CC=C4O)C3=O)C([O-])=C2C(=O)C[C@]1(C)O>>COC(=O)CC1=CC2=C(C(=O)C3=C(C=CC=C3[O-])C2=O)C(O)=C1C(=O)CC(C)=O
Status: approved, chemically balanced.

Enzymes curated in Swiss-Prot (1 proteins, 1 organisms):
- Streptomyces nogalater: snoaL (Q9RN59; physiological direction right-to-left; experimental; PMID:10639368, PMID:15071504)

Literature: PMID:15071504, PMID:16414075

Enzyme classification: EC 5.5.1.26, nogalonic acid methyl ester cyclase
Cross-references: MetaCyc RXN-16288; KEGG R09328
Rhea entry RHEA:44356.
